homoaconitate hydratase
EC 4.2.1.36
Class: Lyases > Carbon-oxygen lyases > Hydro-lyases
Systematic name: (1R,2S)-1-hydroxybutane-1,2,4-tricarboxylate hydro-lyase [(Z)-but-1-ene-1,2,4-tricarboxylate-forming]
Also called: homoaconitase; cis-homoaconitase; HACN; Lys4; LysF; 2-hydroxybutane-1,2,4-tricarboxylate hydro-lyase (incorrect)

Reaction
(1R,2S)-1-hydroxybutane-1,2,4-tricarboxylate = (Z)-but-1-ene-1,2,4-tricarboxylate + H2O

Reactions in KEGG
Homoisocitrate <=> (Z)-But-1-ene-1,2,4-tricarboxylate + H2O (R04371)

Substrates
(1R,2S)-1-hydroxybutane-1,2,4-tricarboxylate

Products
(Z)-but-1-ene-1,2,4-tricarboxylate; H2O

Pathways
Lysine biosynthesis (map00300)
Metabolic pathways (map01100)
Biosynthesis of secondary metabolites (map01110)
Microbial metabolism in diverse environments (map01120)

Comment
Requires a [4Fe-4S] cluster for activity. The enzyme from the hyperthermophilic eubacterium Thermus thermophilus can catalyse the reaction shown above but cannot catalyse the previously described reaction, i.e. formation of (R)-homocitrate by hydration of cis-homoaconitate. The enzyme responsible for the conversion of cis-homoaconitate into (R)-homocitrate in T. thermophilus is unknown at present but the reaction can be catalysed in vitro using aconitate hydratase from pig (EC 4.2.1.3) [2].

Orthologs
homoaconitate hydratase (LYS4, K01705): budding yeast LYS4

History
EC 4.2.1.36 created 1972, modified 2007

References
Strassman M and Ceci LN. Enzymatic formation of cis-homoaconitic acid, an intermediate in lysine biosynthesis in yeast. J Biol Chem 241:5401-7 (1966) PMID:5954805
Jia Y et al. Kinetics and product analysis of the reaction catalysed by recombinant homoaconitase from Thermus thermophilus. Biochem J 396:479-85 (2006) PMID:16524361
Zabriskie TM and Jackson MD. Lysine biosynthesis and metabolism in fungi. Nat Prod Rep 17:85-97 (2000) PMID:10714900
